# ASH2L+DPY30+KMT2A+RBBP5+SETD1A+SETD1B+WDR5
Organism: Homo sapiens
Identifier: complex of O15047_P61964_Q03164_Q15291_Q9C005_Q9UBL3_Q9UPS6

Regulation collected from pathway and interaction resources:
- PAX7 (Paired box protein Pax-7) activates ASH2L+DPY30+KMT2A+RBBP5+SETD1A+SETD1B+WDR5 [SIGNOR; PMID 22863532]

Intercellular roles and location: intracellular